Dynamin-related protein DNM1 (DNM1, YLL001W, UniProt P54861)

Organism: Saccharomyces cerevisiae S288C
EC: 3.6.5.5
Location: Mitochondrion outer membrane; Peripheral membrane protein; Cytoplasmic side.
General function: Involved in GTP binding
Specific function: Microtubule-associated force-producing protein that participates mitochondrial fission. Fission of mitochondria occurs in many cell types and constitutes an important step in mitochondria morphology, which is balanced between fusion and fission. Functions antagonistically with FZO1

Metabolites:
GTP

Gene Ontology:
Function: hydrolase activity, acting on acid anhydrides; hydrolase activity, acting on acid anhydrides, in phosphorus-containing anhydrides; pyrophosphatase activity; nucleoside-triphosphatase activity; GTPase activity; catalytic activity; binding; nucleotide binding; hydrolase activity; purine nucleotide binding; guanyl nucleotide binding; guanyl ribonucleotide binding; GTP binding

References:
PMID 7622557, PMID 8810043, PMID 9169871, PMID 10559943, PMID 11038182, PMID 11553714, PMID 14517324, PMID 14562095, PMID 14562106, PMID 18407956